MNXR202901: 3-carboxymethyl-3-hydroxy-acyl-[ACP] synthase

Reaction: acetyl-[ACP] (MNXM1091235) + a 3-oxoacyl-[ACP] (MNXM1091332) + H2O (WATER) = holo-[ACP] (MNXM1091285) + a 3-carboxymethyl-3-hydroxy-acyl-[ACP] (MNXM1563452)
Not balanced or not checked.
Compounds:
- acetyl-[ACP] (MNXM1091235; rheaG:9621)
- a 3-oxoacyl-[ACP] (MNXM1091332; rheaG:9916)
- H2O (WATER; mnx:WATER), H2O, charge 0, SMILES [H]O[H]
- holo-[ACP] (MNXM1091285; rheaG:9685)
- a 3-carboxymethyl-3-hydroxy-acyl-[ACP] (MNXM1563452; rheaG:19144)
EC numbers: 2.3.3.22 (3-carboxymethyl-3-hydroxy-acyl-[ACP] synthase)

The same reaction in each source database:
- Rhea 78795: a 3-oxoacyl-[ACP] + acetyl-[ACP] + H2O = a 3-carboxymethyl-3-hydroxy-acyl-[ACP] + holo-[ACP] + H(+)
